Reaction: (2E)-2-hydroxypenta-2,4-dienoate + anthranilate + H(+) = (2E,4E)-6-(2-aminophenyl)-2-hydroxy-6-oxohexa-2,4-dienoate + H2O
Mass and charge balanced.
Compounds:
- (2E)-2-hydroxypenta-2,4-dienoate (MNXM1107795; chebi:60886), C5H5O3, charge -1, SMILES C=C/C=C(/O)C(=O)[O-]
- anthranilate (MNXM188; chebi:16567), C7H6NO2, charge -1, SMILES NC1=C(C(=O)[O-])C=CC=C1
- H(+) (MNXM1; mnx:PROTON), H, charge 1, SMILES [H+]
- (2E,4E)-6-(2-aminophenyl)-2-hydroxy-6-oxohexa-2,4-dienoate (MNXM3122; chebi:60885), C12H10NO4, charge -1, SMILES NC1=C(C(=O)/C=C/C=C(/O)C(=O)[O-])C=CC=C1
- H2O (WATER; mnx:WATER), H2O, charge 0, SMILES [H]O[H]

The same reaction in each source database:
- Rhea: (2E,4E)-6-(2-aminophenyl)-2-hydroxy-6-oxohexa-2,4-dienoate + H2O = (2E)-2-hydroxypenta-2,4-dienoate + anthranilate + H(+)

Names: 2-hydroxy-6-oxo-6-(2-aminophenyl)hexa-2,4-dienoate hydrolase
EC numbers: 3.7.1.13 (2-hydroxy-6-oxo-6-(2-aminophenyl)hexa-2,4-dienoate hydrolase)
Source identifiers: Rhea 27870
MetaNetX MNXR166520
